*Fatty Acid Degradation in Trypanosoma cruzi Dm28c
Subsystem of iIS312_Amastigote, a genome-scale metabolic model of Trypanosoma cruzi Dm28c. It holds 15 reactions and 10 genes.

reaction | equation | compartment | EC | gene rule | PMID
3-hydroxyacyl-CoA dehydrogenase (acetoacetyl-CoA) | Acetoacetyl-CoA + H+ + NADH ⇌ S 3 Hydroxybutyryl CoA + NAD+ | mitochondria | - | TCDM_04758 | -
Acyl-CoA dehydrogenase (16:0) | FAD + Palmitoyl-CoA (n-C16:0CoA) → FADH2 + Trans-Hexadec-2-enoyl-CoA | mitochondria | - | TCDM_06407 or TCDM_14107 | -
Tetradecanoyl-CoA dehydrogenase | FAD + Tetradecanoyl-CoA (n-C14:0CoA) → FADH2 + Trans Tetradec 2 enoyl CoA | mitochondria | - | TCDM_06407 or TCDM_14107 | -
Dodecanoyl-CoA dehydrogenase | Dodecanoyl CoA n C120CoA + FAD → Trans Dodec 2 enoyl CoA + FADH2 | mitochondria | - | TCDM_06407 or TCDM_14107 | -
Decanoyl-CoA dehydrogenase | Decanoyl CoA + FAD → Trans Dec 2 enoyl CoA + FADH2 | mitochondria | - | TCDM_06407 or TCDM_14107 | -
Octanoyl-CoA dehydrogenase | FAD + Octanoyl-CoA (n-C8:0CoA) → FADH2 + Trans Oct 2 enoyl CoA | mitochondria | - | TCDM_06407 or TCDM_14107 | -
Hexanoyl-CoA dehydrogenase | FAD + Hexanoyl-CoA (n-C6:0CoA) → FADH2 + Trans Hex 2 enoyl CoA | mitochondria | - | TCDM_06407 or TCDM_14107 | -
Butyryl-CoA dehydrogenase | Butanoyl-CoA + FAD → Trans But 2 enoyl CoA + FADH2 | mitochondria | - | TCDM_06407 or TCDM_14107 | -
Fatty acid  CoA ligase  hexadecanoate | ATP C10H12N5O13P3 + CoA + Hexadecanoate (n-C16:0) ⇌ AMP C10H12N5O7P + Palmitoyl-CoA (n-C16:0CoA) + Diphosphate | cytosol | 6.2.1.3 | TCDM_06202 or TCDM_06206 or TCDM_06208 or TCDM_06209 or TCDM_07463 or TCDM_07762 or TCDM_11993 | -
Fatty-acid--CoA ligase (gamla) | ATP C10H12N5O13P3 + CoA + Gamma linolenic acid 183 ⇌ AMP C10H12N5O7P + Gamma Linoyl CoA n C1836 9 12CoA + Diphosphate | cytosol | - | TCDM_06202 or TCDM_06206 or TCDM_06208 or TCDM_06209 or TCDM_07463 or TCDM_07762 or TCDM_11993 | -
Fatty-acid--CoA ligase (alpla) | Alpha linolenic acid 183 + ATP C10H12N5O13P3 + CoA ⇌ Alpha Linoyl CoA n C1839 12 15CoA + AMP C10H12N5O7P + Diphosphate | cytosol | - | TCDM_06202 or TCDM_06206 or TCDM_06208 or TCDM_06209 or TCDM_07463 or TCDM_07762 or TCDM_11993 | -
Fatty acid  CoA ligase  tetradecanoate | ATP C10H12N5O13P3 + CoA + Tetradecanoate (n-C14:0) ⇌ AMP C10H12N5O7P + Diphosphate + Tetradecanoyl-CoA (n-C14:0CoA) | cytosol | - | TCDM_06202 or TCDM_06206 or TCDM_06208 or TCDM_06209 or TCDM_07463 or TCDM_07762 or TCDM_11993 | -
Fatty acid  CoA ligase  octadecanoate | ATP C10H12N5O13P3 + CoA + Octadecanoate (n-C18:0) ⇌ AMP C10H12N5O7P + Diphosphate + Stearyl CoA n C180CoA | cytosol | 6.2.1.3 | TCDM_06202 or TCDM_06206 or TCDM_06208 or TCDM_06209 or TCDM_07463 or TCDM_07762 or TCDM_11993 | -
Fatty-acid--CoA ligase (octadecenoate) | ATP C10H12N5O13P3 + CoA + Octadecenoate (n-C18:1) ⇌ AMP C10H12N5O7P + Oleoyl CoA n C1819CoA + Diphosphate | cytosol | - | TCDM_06202 or TCDM_06206 or TCDM_06208 or TCDM_06209 or TCDM_07463 or TCDM_07762 or TCDM_11993 | -
Fatty-acid--CoA ligase (octadecynoate) | ATP C10H12N5O13P3 + CoA + Octadecadienoate n C182 ⇌ AMP C10H12N5O7P + Linoleoyl CoA n C1829 12CoA + Diphosphate | cytosol | - | TCDM_06202 or TCDM_06206 or TCDM_06208 or TCDM_06209 or TCDM_07463 or TCDM_07762 or TCDM_11993 | -